Caption: Metabolic pathway for conversion of the vitamin riboflavin (RF) to the antimicrobial roseoflavin (RoF) in engineered C. glutamicum. The RF genetic module (Psyn‐ribGCAH) was previously developed to establish RF overproduction in C. glutamicum through the constitutive overexpression of its native RF biosynthetic genes, resulting in the strain CgRibo2 (Pérez‐García et al. 2022). The RoF genetic module (Ptac‐rosAB‐ribMF) developed in this study enabled the inducible conversion of RF to RoF and the secretion of the latter as a defense mechanism against its own antimicrobial effects. The metabolites depicted in the figure are as follows: Ri5P, ribulose‐5‐phosphate; GTP, guanosine triphosphate; FMN, flavin mononucleotide; AFP, 8‐demethyl‐8‐amino‐riboflavin‐5′‐phosphate; AF, 8‐demethyl‐8‐amino‐riboflavin; ATP, adenosine triphosphate; ADP, adenosine diphosphate; Thi, thiamine; Glu, glutamate; Oxo, 2‐oxoglutarate; Pi, inorganic phosphate; SAM, S‐adenosylmethionine; SAH, S‐adenosylhomocysteine. The enzymes/proteins involved in the pathway are: RibF, bifunctional RF kinase/FMN adenylyltransferase; RosA, SAM‐dependent AF dimethyltransferase; RosB, AFP synthase; RosC, AFP phosphatase (* based on our results, this reaction is not essential under the conditions tested); RibM, flavin transport protein
Paper: Production of the Antimicrobial Roseoflavin With Genetically Engineered Corynebacterium glutamicum
. Luciana Fernandes Brito, et al. Microb Biotechnol. 2025 Oct;18(10). PMC12541554, F1
Pathway figure: Metabolic pathway for conversion of the vitamin riboflavin (RF) to the antimicrobial roseoflavin (RoF) in engineered C
